Relations of Homo sapiens PPARG in Comparative Toxicogenomics Database, through Pathway Commons (part 2 of 2)
Gene-to-gene relations here were derived automatically, often by joining two papers through a shared chemical. They need not mean that one gene acts on the other.

PPARG is affected by (+)-(S)-ar-turmerone; (-)-citrinin [PMID 27481073]; (-)-epigallocatechin 3-gallate [PMID 20706672]; (3-phenoxyphenyl)methanol; (R,R,R)-alpha-tocopherol [PMID 11752099, 14521714, 19083475, 28062356]; 1,3-thiazolidine-2,4-dione; 1,4-bis(2-ethylhexyl) sulfosuccinate; 1,4-phenylenediamine [PMID 16314067]; 1-Hydroxypyrene; 10H-phenothiazine; 15-acetyldeoxynivalenol [PMID 27481073]; 15-deoxy-delta(12,14)-prostaglandin J2 [PMID 12604364, 14625208, 15254749, 15322177, 15707588, 16712844 and 5 more]; 17beta-estradiol [PMID 18359623, 19619570, 21185374, 21632903, 28591870, 28711546 and 2 more]; 17beta-hydroxy-5alpha-androstan-3-one [PMID 12960001, 18801408]; 2,2',4,4'-Tetrabromodiphenyl ether [PMID 23146750, 24559133, 26172262, 27602593, 28282128, 29112739 and 1 more]; 2,2'-Bisphenol F; 2,2'-Dihydroxy-4-methoxybenzophenone [PMID 32407875]; 2,3,7,8-tetrachlorodibenzodioxine [PMID 19619570, 20106945, 21632981, 24058054, 26238291, 27713108]; 2,4,5-trichlorophenol; 2,4,6-Trimethylbenzaldehyde; 2,4,6-tribromophenol; 2,4,6-trichlorophenol; 2,6-di-tert-butyl-4-methylphenol [PMID 17070507]; 2,6-dichloro-4-nitroaniline; 2,6-diisopropylnaphthalene.
PPARG is affected by 2-(2-amino-3-methoxyphenyl)chromen-4-one [PMID 17030193, 22593575]; 2-Ethylhexyl acrylate; 2-benzyl-4-chlorophenol; 2-palmitoylglycerol [PMID 37199045]; 2-tert-butylhydroquinone; 3,3',4,4',5-pentachlorobiphenyl [PMID 25304490, 35618242]; 3,3',5,5'-tetrabromobisphenol A [PMID 24591153, 25777084, 25863188, 27602593, 28282128, 30138673 and 2 more]; 3,3',5,5'-tetraiodothyroacetic acid; 3,3',5-triiodo-L-thyronine [PMID 33476690]; 3,3'-Dimethylbenzidine; 3,4-Dimethylbenzaldehyde; 3,5-di-tert-Butyl-4-hydroxybenzaldehyde; 3,6-diaminoacridine [PMID 30818834]; 3-Methyl-4-(2,6,6-trimethyl-2-cyclohexen-1-yl)-3-buten-2-one; 3-acetyldeoxynivalenol [PMID 27481073]; 3-iodoprop-2-yn-1-yl butylcarbamate; 3-isobutyl-1-methyl-7H-xanthine [PMID 19186324, 20206132, 22298784, 22645054, 26200599, 27003841 and 13 more]; 4,4'-sulfonyldiphenol [PMID 27003841, 27273607, 29331639, 30138673, 30660906, 30951980 and 5 more]; 4-Methyl-3-penten-2-one, 9CI; 4-chloro-3,5-dimethylphenol; 4-hydroxynon-2-enal [PMID 27417252]; 4-hydroxyphenyl retinamide [PMID 16274795]; 4-phenylbutyric acid [PMID 36670177]; 5-aza-2'-deoxycytidine [PMID 16763620, 23300844]; 5-fluorouracil [PMID 15352031].
PPARG is affected by 7,12-dimethyltetraphene; 9,11,13-octadecatrienoic acid [PMID 15961301]; 9-cis-retinoic acid [PMID 15707588]; 9-phenanthrol; AICA ribonucleotide [PMID 27688165]; Alisol B [PMID 35745142]; Aloe emodin [PMID 22645054]; Aroclor 1254 [PMID 16934159]; Arsenic [PMID 23108036, 28793237]; Arsenic Trioxide [PMID 15916724, 22684020, 30362509, 32929351]; Bavachinin [PMID 37358659]; Bergenin [PMID 34499403]; Bismuth [PMID 34560244]; Bisphenol A diglycidyl ether [PMID 12485869, 12824901, 12927354, 15383218, 15698426, 16567512 and 7 more]; Bisphenol B; Bromadiolone; Butylbenzyl phthalate [PMID 26172262, 31016361]; Butylparaben [PMID 22956630, 27659731, 28527915]; CH-223191 [PMID 25304490]; CHIR 99021 [PMID 35267148]; Chitosamine [PMID 22089456]; Chlorobenzilate; Clinofibrate; Clofop [PMID 11779144, 15273253]; Copper [PMID 30911355].
PPARG is affected by DDE [PMID 26200599]; DDT [PMID 25014179]; Delta(9)-tetrahydrocannabinol [PMID 16213464, 28853159, 33892503]; Delta(9)-tetrahydrocannabinolic acid [PMID 28853159]; Di-n-decyl phthalate; Di-n-hexyl phthalate; Diisodecyl phthalate; Dimethyl phthalate; Diphenolic acid; Dithiopyr; Eicosapentaenoic Acid [PMID 11172467, 15698426]; Ethalfluralin; FREE Fe [PMID 20368581]; Fusarenone X [PMID 27481073]; GW 1929 [PMID 20008677, 21543282, 29734669, 32407875]; GW 4064 [PMID 15980055, 30611723]; GW 501516 [PMID 16386710, 19201410]; GW 7647 [PMID 20143881]; GW 9662 [PMID 12927354, 14662774, 15345676, 15705899, 16303758, 16945329 and 25 more]; Glucosamine [PMID 22089456]; Glucose [PMID 19609456, 21333731, 31063766, 32407875, 32613381]; Honokiol [PMID 20649594]; Icaritin [PMID 34153405]; Ingenol 3,20-dibenzoate [PMID 15707588]; Insulin [PMID 34575692].
PPARG is affected by Iron [PMID 20368581]; L-ascorbic acid [PMID 25932594, 32473317]; Magnolol; Monobutylphthalate [PMID 16326050, 28381288, 29089286, 38048874]; Monomethyl phthalate; Muraglitazar; N(alpha)-methyl-L-tryptophan [PMID 31054353]; N-acetyl-L-cysteine [PMID 16945329]; N-benzyloxycarbonyl-L-leucyl-L-leucyl-L-leucinal [PMID 15707588]; N-butylbenzenesulfonamide; N-methyl-4-phenylpyridinium [PMID 24767308, 26141122, 30965670]; N-methylnicotinate [PMID 30208301]; NS-398 [PMID 11840453, 12517972, 23220503, 23943857, 26863638]; Niacin [PMID 15037193, 16386710, 17395297, 17963637, 19131065, 19797938 and 1 more]; Nicotinic acid [PMID 15037193, 16386710, 17395297, 17963637, 19131065, 19797938 and 1 more]; Niflumic acid [PMID 21067863]; Nivalenol [PMID 27481073]; Nonylphenol; Octicizer [PMID 28282128]; Osajin [PMID 20706672]; Oxadiazon; Phosphorus [PMID 17715259]; Pomiferin [PMID 20706672]; Resveratrol [PMID 16813520, 16849586, 17007354, 17055343, 17851734, 18555852 and 23 more]; Ro 41-5253 [PMID 17290005].
PPARG is affected by Rosavin [PMID 20706672]; Rosiglitazone [PMID 10799317, 11416043, 12777391, 12814394, 12927354, 14625208 and 119 more]; Rosmarinic Acid [PMID 33476690]; Salmeterol xinafoate [PMID 15531761]; Sodium oleate [PMID 32613381]; Sorbitan monooleate; Tenofovir [PMID 20032539]; Tesaglitazar [PMID 12401884]; Testosterone propionate; Tetrachlorobisphenol A [PMID 24591153, 26172262, 28282128, 30138673]; U0126 [PMID 17030193, 18485432, 22593575, 31075703]; Urolithin A [PMID 23811531]; Vitamin D metabolite [PMID 20368581, 33836827]; Y-27632 [PMID 20578043, 35388712]; Zinc deficiency [PMID 18593933]; acetaldehyde [PMID 17030193]; acetochlor; acetophenone; acetylsalicylic acid [PMID 15646027, 16386710, 18971601, 19462226, 19880272]; acrolein [PMID 32699268]; adefovir pivoxil [PMID 25596134]; afimoxifene [PMID 27358406]; aflatoxin B1 [PMID 27153756]; all-trans-retinoic acid [PMID 14506281, 14568882, 17198874, 21934132, 23724009, 32929351 and 1 more]; alpha-linolenic acid [PMID 20696231].
PPARG is affected by alpha-pinene [PMID 32699268]; amentoflavone [PMID 34599948]; amiodarone [PMID 21123845, 35641671]; androst-4-ene-3,17-dione; apigenin; arachidonic acid [PMID 11172467]; atrazine [PMID 18585445]; avobenzone [PMID 31016361, 32407875]; azinphos-methyl; benzene [PMID 19162166]; benzo[a]pyrene [PMID 15735009, 19770486, 20064835, 20920559, 22228805, 22374506 and 4 more]; benzo[a]pyrene diol epoxide I [PMID 19150397]; berberine [PMID 26478571, 29408570]; bezafibrate [PMID 11473052, 11779144, 15708366, 19201410, 21324916, 24759758 and 1 more]; bicalutamide; bifenthrin [PMID 29554630]; biphenyl-4-ol; bis(2-ethylhexyl) phthalate [PMID 15647598, 20920559, 21856391, 22279657, 28025108, 28532275 and 7 more]; bisdemethoxycurcumin; bisphenol A [PMID 18359623, 20019905, 20064783, 21932408, 23090578, 23399309 and 42 more]; bisphenol F [PMID 30138673, 33865937, 35736896]; bisphenol F diglycidyl ether [PMID 30138673]; bleomycin A2; bongkrekic acid [PMID 25786526]; bosentan [PMID 29761207].
PPARG is affected by bromuconazole; busulfan [PMID 35641671]; butyric acid [PMID 10833422, 29751049]; cadmium atom [PMID 32917723, 35301059, 36200916, 36602393]; cadmium dichloride [PMID 25596134]; caffeine [PMID 35688186]; calcium ionophore [PMID 21511917]; cannabidiol [PMID 19285060, 23220503, 28853159, 30007266, 34269108]; cannabidiolic acid [PMID 28853159, 30611848]; cannabigerol [PMID 28853159]; cannabigerolic acid [PMID 28853159, 30611848]; capsaicin [PMID 15383218, 18769453]; carbamazepine [PMID 24752500]; carnosic acid [PMID 20696231]; casticin [PMID 27862857]; celecoxib [PMID 23943857]; cerium [PMID 35641671]; chelator [PMID 30911355]; chenodeoxycholic acid [PMID 15980055, 27174168]; chloroacetaldehyde [PMID 25596134]; chlorogenic acid [PMID 20706672]; chlorpyrifos [PMID 24793810, 30423371, 31384916, 31509763]; chlorpyrifos-methyl; chrysin; cidofovir anhydrous [PMID 25596134].
PPARG is affected by ciglitazone [PMID 11683414, 11840453, 12517972, 12604364, 14512786, 16023420 and 7 more]; cilnidipine [PMID 25257666]; cilostazol [PMID 21660147]; cisplatin [PMID 23300844, 25596134, 27417252, 31103702]; citronellol [PMID 21597168]; clodronic acid [PMID 25596134]; clofibrate [PMID 11779144]; clofibric acid; cobalt dichloride [PMID 15708366, 20594416]; colforsin daropate hydrochloride [PMID 31278978]; cordycepin [PMID 34575692]; cortisol [PMID 33476690]; coumaphos; crocidolite asbestos [PMID 23634900]; curcumin [PMID 15486348, 18332871]; cyanamide [PMID 17030193]; cyclosporin A [PMID 17016853, 20106945, 25596134]; cyfluthrin; cyhalothrin [PMID 36529352]; cypermethrin; cyproterone acetate; daunorubicin [PMID 25257666]; decanoic acid [PMID 24998974]; deltamethrin [PMID 27553674]; demethoxycurcumin.
PPARG is affected by deoxynivalenol [PMID 18485432, 27481073, 35307453]; dexamethasone [PMID 14568882, 16569937, 17290005, 19118567, 19186324, 19853017 and 25 more]; diazinon [PMID 28728110]; dibutyl phthalate [PMID 26172262, 29061543]; dibutylstannane [PMID 29787037]; diclofenac [PMID 12065695, 15273253, 24752500, 28728110, 30138673]; diethyl phthalate; diheptyl phthalate; diisobutyl phthalate [PMID 26172262, 29061543]; diisononyl phthalate [PMID 26172262]; dimethomorph; dimethyl sulfoxide [PMID 21878375]; dimethylarsinic acid [PMID 23221991, 28793237]; diniconazole; diosgenin [PMID 32347045]; dioxygen [PMID 19520921, 21531777, 25596134, 26516004, 34995009]; dipentyl phthalate; dipropyl phthalate; disulfiram [PMID 32712770]; docosahexaenoic acid [PMID 15698426, 21164549, 27329536]; dodecylamine; dorsomorphin [PMID 24584901, 27188386, 37308028]; doxorubicin [PMID 14567645, 25257666, 27417252, 29803840, 30836069]; efavirenz [PMID 21619898]; ellagic acid [PMID 23811531].
PPARG is affected by emodin [PMID 25448808]; enilconazole; estrogen [PMID 25014179]; ethanol [PMID 17030193, 18620774, 18755807, 18793633, 20007851, 22173916 and 7 more]; ethyl myristate; eugenol; exendin-4 [PMID 30253173]; farglitazar; farnesol [PMID 30611723]; fenamiphos; fenarimol; fenchone; fenitrothion; fenofibrate [PMID 19201410, 24534255, 25596134, 28034800]; fenoprofen; fenthion [PMID 32473317]; fentin chloride [PMID 19497422, 26172262]; fentin hydroxide [PMID 32473317]; flame retardant; flavanone [PMID 22056764]; fludioxonil; flufenamic acid [PMID 10866999]; fluoranthene; fluoxastrobin [PMID 30818834]; fluoxetine [PMID 25766885].
PPARG is affected by flutamide; fluticasone [PMID 15531761]; flutolanil [PMID 20143881]; fomepizole [PMID 17030193]; fulvestrant [PMID 32623698]; fumonisin B2 [PMID 27481073]; gamma-linolenic acid; gamma-tocopherol [PMID 14521714]; gemfibrozil [PMID 19201410]; genistein [PMID 18359623, 20706672]; geraniol [PMID 21597168, 27683099]; glycerol 2-phosphate [PMID 25932594, 32473317]; glycycoumarin; hesperetin [PMID 25345581]; hexadecanoic acid [PMID 30208301, 32613381]; hydrazone [PMID 22056764]; hydrogen peroxide [PMID 17030193, 17302992, 20044591, 25130202, 25305479, 27417252 and 1 more]; hydroxyflutamide; ibuprofen [PMID 25596134]; idarubicin [PMID 25257666]; ifosfamide [PMID 25596134]; imatinib methanesulfonate [PMID 17030193]; indometacin [PMID 9013583, 11683414, 11755111, 12065695, 12483719, 12485869 and 10 more]; iohexol [PMID 29705293]; iprodione [PMID 20143881].
PPARG is affected by irinotecan [PMID 34699766]; isoniazide [PMID 24128855]; isophorone; isorhamnetin [PMID 22992727]; juglone [PMID 31916655]; kaempferol [PMID 25765892, 37308028]; kresoxim-methyl [PMID 30818834]; lacidipine [PMID 25257666]; leflunomide [PMID 28988120]; linoleamide [PMID 29288688]; linoleic acid [PMID 11172467, 15051824, 15708366, 25672876, 25786526]; linuron; lipopolysaccharide [PMID 12604364, 16847310, 22240665, 28428136, 29751049, 34269108]; lithium chloride [PMID 23527032]; lovastatin [PMID 26863638]; luteolin [PMID 34699766, 37308028]; luzindole [PMID 29734669]; manidipine [PMID 25257666]; melatonin [PMID 20738756, 29734669, 33962019]; mesalamine [PMID 27818126]; metconazole; metformin [PMID 20956498, 36529352, 36764371]; methyl laurate; methyl oleate; methylisothiazolinone [PMID 31629900].
PPARG is affected by methylparaben; methylselenol [PMID 19625696]; metolachlor; miquelianin [PMID 25765892]; monascin [PMID 22381257, 23954466]; mono(2-ethyl-5-oxohexyl) phthalate [PMID 37093692]; mono(2-ethylhexyl) phthalate [PMID 10581215, 12927354, 15322177, 21561829, 23118965, 25543134 and 9 more]; mono(5-carboxy-2-ethylpentyl) phthalate [PMID 37093692]; monobenzyl phthalate [PMID 27551952, 29089286]; monoethyl phthalate [PMID 28381288]; monohexyl phthalate; monooctyl phthalate; myricitrin [PMID 25130202]; napropamide; nevirapine [PMID 21619898]; nicardipine [PMID 25257666]; nickel atom [PMID 24768652, 25583101]; nickel sulfate [PMID 16314067]; niclosamide [PMID 36318118]; nilutamide; nimesulide [PMID 11840453, 14567645, 14977856, 15705899]; nitrofen; nonanedioic acid [PMID 20545756]; norathyriol [PMID 18393431]; ochratoxin A [PMID 15994020, 20590410, 27481073, 32905824].
PPARG is affected by octanoic acid; octocrylene [PMID 34864131]; oleamide [PMID 29288688]; oleic acid [PMID 11172467, 18154422, 24534255, 30611723, 36529352]; oleoyl-CoA; orlistat [PMID 32347045]; oryzalin; oxaprozin [PMID 12065695]; oxybenzone [PMID 32407875, 34864131]; ozone [PMID 32699268]; p-menthan-3-one; p-tolualdehyde; palmitoyl-CoA; paracetamol [PMID 26690555, 29067470]; paraquat [PMID 35641671]; parathion-methyl; paricalcitol [PMID 17715259]; pendimethalin; pentachloronitrobenzene [PMID 20143881]; perflubutane; perfluorobutanesulfonic acid; perfluorobutyric acid [PMID 24998974, 37806615]; perfluorodecanoic acid [PMID 23391484, 24998974, 35337807]; perfluorododecanoic acid [PMID 23391484, 24998974, 35337807]; perfluoroheptanoic acid [PMID 35337807, 36435305].
PPARG is affected by perfluorohexanesulfonic acid [PMID 28049043, 35337807]; perfluorohexanoic acid [PMID 23391484]; perfluorononanoic acid [PMID 19196829, 19878704, 28558994]; perfluorooctane-1-sulfonic acid [PMID 18424238, 19747560, 22269386, 23500012, 24998974, 26548598 and 4 more]; perfluorooctanoic acid [PMID 18281256, 21499893, 22154759, 23391484, 24998974, 25092180 and 8 more]; perfluoroundecanoic acid [PMID 35337807]; permethrin; phenobarbital [PMID 19159669, 23091169]; phenol [PMID 17547211]; phorbol 13-acetate 12-myristate [PMID 12044893, 15707588, 16945329, 21511917]; phosalone; phoxim; phthalic acid; phytanic acid; picoxystrobin [PMID 30818834]; pioglitazone [PMID 11172467, 11779144, 11991651, 15273253, 16023994, 16324916 and 19 more]; pirinixic acid [PMID 9703482, 11840453, 12401884, 12604364, 16386710, 22539621 and 1 more]; platycodin D [PMID 21798269, 22872592, 26244589, 30599906]; polysaccharide [PMID 25305479]; prallethrin [PMID 32473317]; pravastatin [PMID 12044893]; prochloraz [PMID 30879083]; propanil; propargite; propiconazole.
PPARG is affected by propylparaben; propyzamide; prostaglandin D2 [PMID 23220503, 23943857]; prostaglandin E2 [PMID 19522023]; prostaglandin J2 [PMID 12595494, 14512786, 17030193]; puerarin [PMID 20706672]; pyrene; pyridaben [PMID 30818834]; quercetin [PMID 18393431, 25765892]; quinoline; quinoxyfen [PMID 32473317]; quizalofop-ethyl [PMID 31086981]; reactive oxygen species [PMID 16945329]; resmethrin [PMID 20143881]; ritonavir [PMID 17879945]; rotenone [PMID 24374061, 30818834]; saponin [PMID 21889336]; serotonin [PMID 25766885]; silibinin [PMID 27746612]; silicon dioxide [PMID 25895662]; sirolimus [PMID 17016853]; sodium arsenate [PMID 23221991]; sodium arsenite [PMID 20308225, 21396911, 22285432, 23221991, 29361514, 34968464 and 1 more]; stavudine [PMID 14518702, 17926646]; stearoyl-CoA.
PPARG is affected by sulfluramid [PMID 35337807]; sulforaphane [PMID 26833863, 36670177]; sulindac sulfide [PMID 10866999, 11948457, 18665581]; sulindac sulfone [PMID 11948457]; sunitinib [PMID 31533062]; tacrolimus hydrate [PMID 17016853]; tamoxifen [PMID 27358406]; taurine [PMID 30362509]; tebuconazole; tebufenpyrad [PMID 20143881]; telmisartan [PMID 22124178, 22253423, 28728110]; temozolomide [PMID 31758290]; tert-butyl hydroperoxide [PMID 16417216, 20847119]; testosterone [PMID 12960001, 20844152, 21632903, 33359661]; tetrachlorvinphos; tetramethylpyrazine [PMID 28034800]; theophylline [PMID 16569937]; thymoquinone [PMID 27688165]; tideglusib [PMID 30965670]; tiratricol; torcetrapib [PMID 25617244]; tributyl phosphate [PMID 26172262, 28282128]; tributylstannane [PMID 19497422, 20211155, 21622945, 23322813, 24513447, 25777084 and 7 more]; triclosan [PMID 30510588, 31714634, 32143076]; triflumizole [PMID 20143881, 23086663].
PPARG is affected by trifluralin; triphenyl phosphate [PMID 23306105, 25062436, 26172262, 28163246, 28282128, 28437481 and 2 more]; triphenyltin analog; tris(2-butoxyethyl) phosphate; tris(2-chloroethyl) phosphate [PMID 27484134, 30966736]; troglitazone [PMID 9709955, 10097144, 10662598, 10678274, 10871190, 10909982 and 52 more]; tuberostemonine [PMID 37236577]; tyrphostin AG 1478 [PMID 31075703]; ursodeoxycholic acid [PMID 24312631]; valproic acid [PMID 24383497, 25979313, 27188386, 28001369, 29154799]; valsartan [PMID 22768174]; vanillic acid [PMID 36764371]; vinclozolin; volatile organic compound [PMID 32699268]; zearalenone [PMID 27481073, 32119988]; zinc protoporphyrin [PMID 21660147]; ziram [PMID 32712770]; zoledronic acid [PMID 25596134].
PPARG is in a complex with AMOTL2; C14orf28; CCL2; CD36; CDKN1C; CEBPA; CEBPB; CMPK2; CREBBP; CXCR4; HNF1B; MED1; NCOA1 [PMID 9744270, 14681455, 16373399]; NCOA2 [PMID 14681455, 15258145]; NCOA6; NPHS1; NR3C1; NRIP1; PPARGC1A; PRODH; RELA; RXRA; SAT1; SLC2A4.